Reaction class: C1c-C6a:C5a+*-*+O6a:C1c+O1a-C1c+O6a
KEGG reaction class RC00172 (atom-type changes at the reaction centre, the different atoms and the matched atoms)

[Substrate-product pairs]
- 3-Phospho-D-glycerate / D-Ribulose 1,5-bisphosphate

[Reactions]
- D-Ribulose 1,5-bisphosphate + CO2 + H2O <=> 2 3-Phospho-D-glycerate (R00024)
- D-Ribulose 1,5-bisphosphate + Oxygen <=> 3-Phospho-D-glycerate + 2-Phosphoglycolate (R03140)

[Pathways]
- Glyoxylate and dicarboxylate metabolism (rn00630)
- Carbon fixation by Calvin cycle (rn00710)
- Metabolic pathways (rn01100)
- Biosynthesis of secondary metabolites (rn01110)
- Microbial metabolism in diverse environments (rn01120)
- Carbon metabolism (rn01200)

[Orthologs]
- ribulose-bisphosphate carboxylase large chain [EC:4.1.1.39] (K01601)
- ribulose-bisphosphate carboxylase small chain [EC:4.1.1.39] (K01602)
